IMP biosynthesis via de novo pathway in Pasteurella multocida (strain Pm70)

Class: Purine metabolism

Sub-pathway: 5-amino-1-(5-phospho-D-ribosyl)imidazole-4-carboxamide from 5-amino-1-(5-phospho-D-ribosyl)imidazole-4-carboxylate
Step 1 of 2: Phosphoribosylaminoimidazole-succinocarboxamide synthase, gene purC (PM0815), UniProt P57878, EC 6.3.2.6
  5-amino-1-(5-phospho-D-ribosyl)imidazole-4-carboxylate + L-aspartate + ATP = (2S)-2-[5-amino-1-(5-phospho-beta-D-ribosyl)imidazole-4-carboxamido]succinate + ADP + phosphate + 2 H(+) [RHEA:22628]

Sub-pathway: 5-formamido-1-(5-phospho-D-ribosyl)imidazole-4-carboxamide from 5-amino-1-(5-phospho-D-ribosyl)imidazole-4-carboxamide (10-formyl THF route)
Step 1 of 1: Bifunctional purine biosynthesis protein PurH, gene purH (PM0222), UniProt P57828, EC 2.1.2.3, 3.5.4.10
  (6R)-10-formyltetrahydrofolate + 5-amino-1-(5-phospho-beta-D-ribosyl)imidazole-4-carboxamide = 5-formamido-1-(5-phospho-D-ribosyl)imidazole-4-carboxamide + (6S)-5,6,7,8-tetrahydrofolate [RHEA:22192]
  IMP + H2O = 5-formamido-1-(5-phospho-D-ribosyl)imidazole-4-carboxamide [RHEA:18445]
  Evidence for the pathway: by sequence model

Sub-pathway: IMP from 5-formamido-1-(5-phospho-D-ribosyl)imidazole-4-carboxamide
Step 1 of 1: Bifunctional purine biosynthesis protein PurH, gene purH (PM0222), UniProt P57828, EC 2.1.2.3, 3.5.4.10
  (6R)-10-formyltetrahydrofolate + 5-amino-1-(5-phospho-beta-D-ribosyl)imidazole-4-carboxamide = 5-formamido-1-(5-phospho-D-ribosyl)imidazole-4-carboxamide + (6S)-5,6,7,8-tetrahydrofolate [RHEA:22192]
  IMP + H2O = 5-formamido-1-(5-phospho-D-ribosyl)imidazole-4-carboxamide [RHEA:18445]
  Evidence for the pathway: by sequence model

Sub-pathway: N(1)-(5-phospho-D-ribosyl)glycinamide from 5-phospho-alpha-D-ribose 1-diphosphate
Step 1 of 2: Amidophosphoribosyltransferase, gene purF (PM0701), UniProt Q9L6B8, EC 2.4.2.14
  5-phospho-beta-D-ribosylamine + L-glutamate + diphosphate = 5-phospho-alpha-D-ribose 1-diphosphate + L-glutamine + H2O [RHEA:14905]
  Cofactors: Mg(2+)
  Function: Catalyzes the formation of phosphoribosylamine from phosphoribosylpyrophosphate (PRPP) and glutamine.
  Evidence for the pathway: by sequence model
Step 2 of 2: Phosphoribosylamine--glycine ligase, gene purD (PM0224), UniProt P57829, EC 6.3.4.13
  5-phospho-beta-D-ribosylamine + glycine + ATP = N(1)-(5-phospho-beta-D-ribosyl)glycinamide + ADP + phosphate + H(+) [RHEA:17453]
  Cofactors: Mg(2+), Mn(2+)
  Evidence for the pathway: by sequence model

Sub-pathway: N(2)-formyl-N(1)-(5-phospho-D-ribosyl)glycinamide from N(1)-(5-phospho-D-ribosyl)glycinamide (formate route)
Step 1 of 1: Formate-dependent phosphoribosylglycinamide formyltransferase, gene purT (PM1053), UniProt Q9CLZ5, EC 6.3.1.21
  N(1)-(5-phospho-beta-D-ribosyl)glycinamide + formate + ATP => N(2)-formyl-N(1)-(5-phospho-beta-D-ribosyl)glycinamide + ADP + phosphate + H(+) [RHEA:24829]
  Function: Involved in the de novo purine biosynthesis. Catalyzes the transfer of formate to 5-phospho-ribosyl-glycinamide (GAR), producing 5-phospho-ribosyl-N-formylglycinamide (FGAR). Formate is provided by PurU via hydrolysis of 10-formyl-tetrahydrofolate.
  Evidence for the pathway: by sequence model

Sub-pathway: 5-amino-1-(5-phospho-D-ribosyl)imidazole from N(2)-formyl-N(1)-(5-phospho-D-ribosyl)glycinamide
Step 1 of 2: Phosphoribosylformylglycinamidine synthase, gene purL (PM1085), UniProt Q9CLW4, EC 6.3.5.3
  N(2)-formyl-N(1)-(5-phospho-beta-D-ribosyl)glycinamide + L-glutamine + ATP + H2O = 2-formamido-N(1)-(5-O-phospho-beta-D-ribosyl)acetamidine + L-glutamate + ADP + phosphate + H(+) [RHEA:17129]
  Location: Cytoplasm
  Function: Phosphoribosylformylglycinamidine synthase involved in the purines biosynthetic pathway. Catalyzes the ATP-dependent conversion of formylglycinamide ribonucleotide (FGAR) and glutamine to yield formylglycinamidine ribonucleotide (FGAM) and glutamate.
  Evidence for the pathway: by sequence model
Step 2 of 2: Phosphoribosylformylglycinamidine cyclo-ligase, gene purM (PM0021), UniProt Q9CPL6, EC 6.3.3.1
  2-formamido-N(1)-(5-O-phospho-beta-D-ribosyl)acetamidine + ATP = 5-amino-1-(5-phospho-beta-D-ribosyl)imidazole + ADP + phosphate + H(+) [RHEA:23032]
  Location: Cytoplasm
  Evidence for the pathway: by sequence model
